Organism: Haemophilus ducreyi (strain 35000HP / ATCC 700724)

Sub-pathway: L-asparagine from L-aspartate (ammonia route)
Step 1 of 1: Aspartate--ammonia ligase, gene asnA (HD_1913), UniProt Q7VKJ0, EC 6.3.1.1
  L-aspartate + NH4(+) + ATP = L-asparagine + AMP + diphosphate + H(+) [RHEA:11372]
  Location: Cytoplasm
  Evidence for the pathway: by sequence model

Pathway: L-asparagine biosynthesis (amino-acid biosynthesis) in Haemophilus ducreyi (strain 35000HP / ATCC 700724).
